Left side:
- a 17beta-hydroxy steroid [17β-hydroxy steroid]: CHEBI:35343; formula C18H29OR, charge 0; SMILES *C12CCCCC1CCC1C2CCC2(C)C1CC[C@@H]2O
- NADP(+) [NADP(3−)]: CHEBI:58349; formula C21H25N7O17P3, charge -3; SMILES NC(=O)c1ccc[n+]([C@@H]2O[C@H](COP(=O)([O-])OP(=O)([O-])OC[C@H]3O[C@@H](n4cnc5c(N)ncnc54)[C@H](OP(=O)([O-])[O-])[C@@H]3O)[C@@H](O)[C@H]2O)c1
Right side:
- a 17-oxo steroid [17-oxo steroid]: CHEBI:19168; formula C18H27OR, charge 0; SMILES *C12CCCCC1CCC1C3CCC(=O)C3(C)CCC12
- NADPH [NADPH(4−)]: CHEBI:57783; formula C21H26N7O17P3, charge -4; SMILES NC(=O)C1=CN([C@@H]2O[C@H](COP(=O)([O-])OP(=O)([O-])OC[C@H]3O[C@@H](n4cnc5c(N)ncnc54)[C@H](OP(=O)([O-])[O-])[C@@H]3O)[C@@H](O)[C@H]2O)C=CC1
- H(+) [hydron]: CHEBI:15378; formula H, charge 1; SMILES [H+]
Reaction SMILES (left to right): *C12CCCCC1CCC1C2CCC2(C)C1CC[C@@H]2O.NC(=O)C1=CC=C[N+]([C@@H]2O[C@H](COP(=O)([O-])OP(=O)([O-])OC[C@H]3O[C@@H](N4C=NC5=C4N=CN=C5N)[C@H](OP(=O)([O-])[O-])[C@@H]3O)[C@@H](O)[C@H]2O)=C1>>*C12CCCCC1CCC1C3CCC(=O)C3(C)CCC12.NC(=O)C1=CN([C@@H]2O[C@H](COP(=O)([O-])OP(=O)([O-])OC[C@H]3O[C@@H](N4C=NC5=C4N=CN=C5N)[C@H](OP(=O)([O-])[O-])[C@@H]3O)[C@@H](O)[C@H]2O)C=CC1.[H+]
Status: approved, chemically balanced.

Enzymes curated in Swiss-Prot (15 proteins, 9 organisms):
- Caenorhabditis elegans: let-767, Very-long-chain 3-oxooacyl-coA reductase let-767 (Q09517; physiological direction right-to-left; experimental; PMID:17951538)
- Danio rerio (Zebrafish) (Brachydanio rerio): hsd17b3, 17-beta-hydroxysteroid dehydrogenase type 3 (Q6QA32; physiological direction right-to-left; experimental; PMID:16216911, PMID:27927697)
- Homo sapiens (Human): HSD17B3, 17-beta-hydroxysteroid dehydrogenase type 3 (P37058; physiological direction right-to-left; experimental; PMID:16216911, PMID:23856005, PMID:26545797, PMID:27927697, PMID:8075637); AKR1C3, Aldo-keto reductase family 1 member C3 (P42330; physiological direction right-to-left; experimental; PMID:10557352, PMID:10998348, PMID:11165022, PMID:20036328, PMID:9415401, PMID:9927279); AKR1C1, Aldo-keto reductase family 1 member C1 (Q04828; physiological direction right-to-left; experimental; PMID:10998348); DHRS11, Dehydrogenase/reductase SDR family member 11 (Q6UWP2; physiological direction right-to-left; experimental; PMID:26920053, PMID:31926269)
- Bos taurus (Bovine): AKR1C3, Aldo-keto reductase family 1 member C3 (P05980; physiological direction right-to-left; by similarity); DHRS11, Dehydrogenase/reductase SDR family member 11 (Q3ZBV9; physiological direction right-to-left; by similarity)
- Macaca fascicularis (Crab-eating macaque) (Cynomolgus monkey): AKR1C1, Aldo-keto reductase family 1 member C1 (Q95JH7; physiological direction right-to-left; by similarity)
- Macaca fuscata fuscata (Japanese macaque): AKR1C1, Aldo-keto reductase family 1 member C1 (Q95JH6; physiological direction right-to-left; by similarity)
- Mus musculus (Mouse): Hsd17b3, 17-beta-hydroxysteroid dehydrogenase type 3 (P70385; physiological direction right-to-left; curator inference; PMID:32190925, PMID:32557858); Dhrs11, Dehydrogenase/reductase SDR family member 11 (Q3U0B3; physiological direction right-to-left; by similarity)
- Pongo abelii (Sumatran orangutan) (Pongo pygmaeus abelii): AKR1C3, Aldo-keto reductase family 1 member C3 (Q5R7C9; physiological direction right-to-left; by similarity); AKR1C1, Aldo-keto reductase family 1 member C1 (Q5REQ0; physiological direction right-to-left; by similarity)
- Rattus norvegicus (Rat): Hsd17b3, 17-beta-hydroxysteroid dehydrogenase type 3 (O54939; physiological direction right-to-left; by similarity)

Literature: PMID:17951538

These participants make up RHEA:69284: a 17beta-hydroxy steroid + NADP(+) = a 17-oxo steroid + NADPH + H(+)
Gene Ontology function: GO:0072582 17-beta-hydroxysteroid dehydrogenase (NADP+) activity
Specific form of: a secondary alcohol + NADP(+) = a ketone + NADPH + H(+) (RHEA:19257)
General form of 10 reaction(s):
- testosterone + NADP(+) = androst-4-ene-3,17-dione + NADPH + H(+) (RHEA:14981)
- 17beta-estradiol + NADP(+) = estrone + NADPH + H(+) (RHEA:24616)
- 17beta-hydroxy-5alpha-androstan-3-one + NADP(+) = 5alpha-androstan-3,17-dione + NADPH + H(+) (RHEA:42120)
- androsterone + NADPH + H(+) = 5alpha-androstane-3alpha,17beta-diol + NADP(+) (RHEA:42156)
- 3beta-hydroxyandrost-5-en-17-one + NADPH + H(+) = androst-5-en-3beta,17beta-diol + NADP(+) (RHEA:46628)
- 3beta-hydroxy-5alpha-androstan-17-one + NADPH + H(+) = 5alpha-androstane-3beta,17beta-diol + NADP(+) (RHEA:53480)
- androst-4-ene-3,11,17-trione + NADPH + H(+) = 17beta-hydroxyandrost-4-ene-3,11-dione + NADP(+) (RHEA:53484)
- 11beta-hydroxyandrost-4-ene-3,17-dione + NADPH + H(+) = 11beta,17beta-dihydroxyandrost-4-ene-3-one + NADP(+) (RHEA:53488)
- 5alpha-androstan-3,11,17-trione + NADPH + H(+) = 17beta-hydroxy-5alpha-androstan-3,11-dione + NADP(+) (RHEA:85531)
- 3alpha-hydroxy-5alpha-androstan-11,17-dione + NADPH + H(+) = 3alpha,17beta-dihydroxy-5alpha-androstan-11-one + NADP(+) (RHEA:85543)
